(S)-reticuline,NADPH:oxygen oxidoreductase (C-C phenol-coupling; (S)-corytuberine-forming)
KEGG reaction R08790

[Equation]
(S)-Reticuline + [Reduced NADPH---hemoprotein reductase] + Oxygen <=> (S)-Corytuberine + [Oxidized NADPH---hemoprotein reductase] + 2 H2O

[Compounds]
  H2O (C00001, H2O)
  Oxygen (C00007, O2)
  (S)-Reticuline (C02105, C19H23NO4)
  [Reduced NADPH---hemoprotein reductase] (C03024)
  [Oxidized NADPH---hemoprotein reductase] (C03161)
  (S)-Corytuberine (C17591, C19H21NO4)

[Substrate-product pairs]
  NADPH / NADP+ (RC00001)
  (S)-Reticuline / (S)-Corytuberine (RC02286)

[Pathways]
  Isoquinoline alkaloid biosynthesis (map00950)
  Biosynthesis of secondary metabolites (map01110)

[Enzymes]
  (S)-corytuberine synthase (EC 1.14.19.51)
  (EC 1.14.21.-)

[Orthologs]
  (S)-corytuberine synthase (CYP80G2, K13389)

[Comment]
  CYP80G2
